Target: RBP2
Organism: Homo sapiens
Identifier: P50120
Protein name: Retinol-binding protein 2

Regulation collected from pathway and interaction resources:
1. RXRA (Retinoic acid receptor RXR-alpha) induces transcription of RBP2 [GEREDB, NTNU.Curated, TFactS; PMID 8015546, 8530418, 8631847, 9150434, 9496708]
2. RARA (Retinoic acid receptor alpha) induces transcription of RBP2 [ExTRI, GEREDB, NTNU.Curated; PMID 8015546, 8288643, 8530418]
3. RXRB (Retinoic acid receptor RXR-beta) represses transcription of RBP2 [ExTRI, NTNU.Curated, TFactS; PMID 8015546, 8631847, 9150434]
4. PPARA (Peroxisome proliferator-activated receptor alpha) induces transcription of RBP2 [ExTRI, GEREDB, NTNU.Curated; PMID 11915042, 9496708]
5. RARB (Retinoic acid receptor beta) induces transcription of RBP2 [ExTRI, NTNU.Curated; PMID 8015546]
6. RARG (Retinoic acid receptor gamma) induces transcription of RBP2 [ExTRI, NTNU.Curated; PMID 8015546]
7. RXRG (Retinoic acid receptor RXR-gamma) induces transcription of RBP2 [NTNU.Curated; PMID 8015546]
8. hsa-miR-212-3p targets the mRNA of RBP2 [miRTarBase; PMID 23794145, 23922798]

Intercellular roles and location: intracellular, receptor